rxrga (ZFIN:ZDB-GENE-980526-36)
GO-CAM causal activity model. Organism: Danio rerio.

Annotated activities:
- rxrga has nuclear receptor activity [PMID 7565671]